pyrithione zinc
Mus musculus, Comparative Toxicogenomics Database, MeSH C010423

Pyrithione zinc results in increased expression of mRNA:
- Hmox1, Mt1 (PMID 23085594)

Pyrithione zinc results in increased expression of protein:
- Nfe2l2 (PMID 30261176)

Interactions in context:
- MTF1 gene mutant form promotes the reaction [pyrithione zinc results in increased expression of HMOX1 mRNA] (PMID 23085594)
- SQSTM1 protein affects the reaction [pyrithione zinc results in increased expression of NFE2L2 protein] (PMID 30261176)
- PARP1 protein affects the reaction [pyrithione zinc results in decreased abundance of Adenosine Triphosphate] (PMID 19809895)
- PARP1 protein affects the susceptibility to pyrithione zinc (PMID 19809895)

Effects on cell and tissue processes:
- pyrithione zinc results in increased positive regulation of protein homooligomerization, in Cell-Free System (PMID 29298433)
- pyrithione zinc promotes the reaction [sodium arsenite results in increased protein localization to cytoplasmic stress granule], in Hippocampus, Neurons, Cell Line, Transformed (PMID 29298433)
- pyrithione zinc promotes the reaction [[sodium arsenite results in increased protein localization to cytoplasmic stress granule] which affects the localization of TIA1 protein], in Hippocampus, Neurons, Cell Line, Transformed (PMID 29298433)
- pyrithione zinc results in decreased retinoic acid receptor signaling pathway, in Embryo, Mammalian, Mesoderm, Multipotent Stem Cells (PMID 31652400)
- pyrithione zinc results in decreased smoothened signaling pathway, in 3T3 Cells (PMID 31652400)
